Stearic acid Drug Metabolism Action Pathway (SMP0143860, PW145528)

Organism: Homo sapiens
Category: Metabolite Pathway / Drug Action

Compounds and other labels in the diagram
Stearic acid